MNXR206121: reaction in the MetaNetX namespace

Reaction: N-desmethyl-rosuvastatin (MNXM1582886) [side 1] + H(+) (MNXM1) [side 2] + ADP (MNXM40333) [side 2] + phosphate (MNXM9) [side 2] = N-desmethyl-rosuvastatin (MNXM1582886) [side 2] + ATP (MNXM3) [side 2] + H2O (WATER) [side 2]
Mass and charge balanced. Transport between compartments.

The same reaction in each source database:
- VMH NDERSVteb: Water [cytosol] + ATP [cytosol] + N-desmethyl-rosuvastatin [cytosol] => h [cytosol] + ADP [cytosol] + hydrogenphosphate [cytosol] + N-desmethyl-rosuvastatin [extracellular]
